Pathway: glycerophospholipid metabolism
Organism: Ehrlichia chaffeensis (strain ATCC CRL-10679 / Arkansas)

Class: Membrane lipid metabolism

Member: Glycerol-3-phosphate dehydrogenase [NAD(P)+], gene gpsA (ECH_0340), UniProt Q2GHC3, EC 1.1.1.94
  dihydroxyacetone phosphate + NADH + H(+) => sn-glycerol 3-phosphate + NAD(+) [RHEA:11092]
  dihydroxyacetone phosphate + NADPH + H(+) => sn-glycerol 3-phosphate + NADP(+) [RHEA:11096]
  Location: Cytoplasm
  Evidence for the pathway: by sequence model
